Ortholog: DNA repair protein RAD57
KEGG ortholog K10958
Symbol: RAD57

Pathways
  Homologous recombination (map03440)

Functional classification
  KEGG Orthology (KO) > Brite Hierarchies > Protein families: genetic information processing > DNA repair and recombination proteins
  DNA repair and recombination proteins > Eukaryotic type > DSBR (double strand breaks repair) > HR (homologous recombination) > RecA family proteins

Genes in model organisms
  Saccharomyces cerevisiae (budding yeast): RAD57
  Schizosaccharomyces pombe (fission yeast): rad57

References
  Liu J et al. Rad51 paralogues Rad55-Rad57 balance the antirecombinase Srs2 in Rad51 filament formation. Nature 479:245-8 (2011) doi:10.1038/nature10522
  Tsutsui Y et al. A recombination repair gene of Schizosaccharomyces pombe, rhp57, is a functional homolog of the Saccharomyces cerevisiae RAD57 gene and is phylogenetically related to the human XRCC3 gene. Genetics 154:1451-61 (2000)
